An enzyme

Reaction
* ATP + H2O + (2R,4S)-2-methyl-2,3,3,4-tetrahydroxytetrahydrofuran-[AI-2-binding protein][side 1] = ADP + phosphate + (2R,4S)-2-methyl-2,3,3,4-tetrahydroxytetrahydrofuran[side 2] + [AI-2-binding protein][side 1]

Substrates
* ATP; H2O; (2R,4S)-2-methyl-2,3,3,4-tetrahydroxytetrahydrofuran-[AI-2-binding protein][side 1]

Products
* ADP; phosphate; (2R,4S)-2-methyl-2,3,3,4-tetrahydroxytetrahydrofuran[side 2]; [AI-2-binding protein][side 1]

This enzyme is ABC-type autoinducer-2 transporter.
EC 7.6.2.13
Class: Translocases > Catalysing the translocation of other compounds > Linked to the hydrolysis of a nucleoside triphosphate
Systematic name: ATP phosphohydrolase (ABC-type, AI-2 importing)
Also called: autoinducer-2 transporting ATPase; autoinducer-2 ABC transporter; LsrACDB (gene names)

Comment
* ATP-binding cassette (ABC) type transporter, characterized by the presence of two similar ATP-binding domains/proteins and two integral membrane domains/proteins. A bacterial enzyme that interacts with an extracytoplasmic substrate binding protein and mediates the uptake of the signalling molecule (2R,4S)-2-methyl-2,3,3,4-tetrahydoxytetrahydrofuran (also known as autoinducer-2).

History
* EC 7.6.2.13 created 2019

References
* Taga ME et al. The LuxS-dependent autoinducer AI-2 controls the expression of an ABC transporter that functions in AI-2 uptake in Salmonella typhimurium. Mol Microbiol 42:777-93 (2001) PMID:11722742
* Xavier KB and Bassler BL. Regulation of uptake and processing of the quorum-sensing autoinducer AI-2 in Escherichia coli. J Bacteriol 187:238-48 (2005) PMID:15601708
